A KEGG ortholog group

## Reactions catalysed
- D-Psicose <=> D-Fructose (R10817)
- D-Tagatose <=> D-Sorbose (R10818)

## Functional classification
- KEGG Orthology (KO) > Not Included in Pathway or Brite > Unclassified: metabolism > Enzymes with EC numbers
- Enzymes > 5. Isomerases > 5.1  Racemases and epimerases > 5.1.3  Acting on carbohydrates and derivatives > 5.1.3.30  D-psicose 3-epimerase
- Enzymes > 5. Isomerases > 5.1  Racemases and epimerases > 5.1.3  Acting on carbohydrates and derivatives > 5.1.3.31  D-tagatose 3-epimerase

Name of this ortholog: D-psicose/D-tagatose/L-ribulose 3-epimerase
KEGG ortholog K18910
Symbol: dpe, lre
EC: 5.1.3.30, 5.1.3.31

## Cross-references
- COG: COG1082 COG3623

## References
- Mu W et al. Cloning, expression, and characterization of a D-psicose 3-epimerase from Clostridium cellulolyticum H10. J Agric Food Chem 59:7785-92 (2011) doi:10.1021/jf201356q
- Zhang L et al. Characterization of D-tagatose-3-epimerase from Rhodobacter sphaeroides that converts D-fructose into D-psicose. Biotechnol Lett 31:857-62 (2009) doi:10.1007/s10529-009-9942-3
- Uechi K et al. Gene cloning and characterization of L-ribulose 3-epimerase from Mesorhizobium loti and its application to rare sugar production. Biosci Biotechnol Biochem 77:511-5 (2013) doi:10.1271/bbb.120745
